noradrenaline and adrenaline degradation (MetaCyc pathway; reactions matched in BKMS-react)

1. 3,4-dihydroxymandelic aldehyde + NAD+ + H2O = 3,4-dihydroxymandelate + NADH
   enzyme: aldehyde dehydrogenase (NAD+) (EC 1.2.1.3) [Homo sapiens ALDH1A1, ALDH1B1, ALDH3A2, ALDH3B2, ALDH7A1, ALDH9A1, ALDH2; Mus musculus Aldh1a1, Aldh1a7, Aldh1b1, Aldh3a2, Aldh3b2, Aldh3b3, Aldh7a1, Aldh9a1, Aldh2; Saccharomyces cerevisiae S288C ALD2, ALD3, HFD1; Arabidopsis thaliana ALDH22A1, ALDH2B4, ALDH2B7, ALDH2C4, ALDH3F1, ALDH3H1, ALDH3I1, ALDH7B4; Bacillus subtilis subsp. subtilis str. 168 ywdH, aldX, dhaS, aldY]; aldehyde dehydrogenase [NAD(P)+] (EC 1.2.1.5) [Homo sapiens ALDH3A1, ALDH3B1; Mus musculus Aldh3a1, Aldh3b1; Saccharomyces cerevisiae S288C ALD4]
   note: see R04883 (NADPH); natural substrates
   ids: KEGG R04882; MetaCyc RXN-10912; SABIO-RK 11478; BRENDA BS231590
2. epinephrine + S-adenosyl-L-methionine = metanephrine + S-adenosyl-L-homocysteine
   enzyme: catechol O-methyltransferase (EC 2.1.1.6) [Homo sapiens COMT, TOMT; Mus musculus Comt, Tomt]
   note: natural substrates
   ids: KEGG R02920; MetaCyc RXN-10909; SABIO-RK 2779; BRENDA BS289662
3. norepinephrine + S-adenosyl-L-methionine = epinephrine + S-adenosyl-L-homocysteine
   enzyme: phenylethanolamine N-methyltransferase (EC 2.1.1.28) [Homo sapiens PNMT; Mus musculus Pnmt]
   note: natural substrates
   ids: KEGG R02533; MetaCyc RXN66-241; BRENDA BS356026
4. S-Adenosyl-L-methionine + L-Noradrenaline <=> S-Adenosyl-L-homocysteine + L-Normetanephrine
   enzyme: catechol O-methyltransferase (EC 2.1.1.6) [Homo sapiens COMT, TOMT; Mus musculus Comt, Tomt]
   note: natural substrates
   ids: KEGG R02534; MetaCyc RXN-10906
5. S-Adenosyl-L-methionine + 3,4-Dihydroxymandelate <=> S-Adenosyl-L-homocysteine + 3-Methoxy-4-hydroxymandelate
   enzyme: catechol O-methyltransferase (EC 2.1.1.6) [Homo sapiens COMT, TOMT; Mus musculus Comt, Tomt]
   note: natural substrates
   ids: KEGG R04887; MetaCyc RXN-10916
6. S-adenosyl-L-methionine + (R)-3,4-dihydroxyphenylglycol = 3-methoxy-4-hydroxyphenylglycol + S-adenosyl-L-homocysteine + H+
   enzyme: catechol O-methyltransferase (EC 2.1.1.6) [Homo sapiens COMT, TOMT; Mus musculus Comt, Tomt]
   note: natural substrates
   ids: MetaCyc RXN-10914
7. noradrenaline + H2O + O2 = (2R)-(3,4-dihydroxyphenyl)(hydroxy)acetaldehyde + NH3 + H2O2
   enzyme: monoamine oxidase (EC 1.4.3.4) [Homo sapiens MAOA, MAOB; Mus musculus Maoa, Maob]
   note: natural substrates
   ids: KEGG R02532; MetaCyc RXN-10907; BRENDA BS441782
8. 4-hydroxyphenyl-3-methoxyglycolaldehyde + NAD+ + H2O = 4-hydroxyphenyl-3-methoxyglycolate + NADH
   enzyme: aldehyde dehydrogenase (NAD+) (EC 1.2.1.3) [Homo sapiens ALDH1A1, ALDH1B1, ALDH3A2, ALDH3B2, ALDH7A1, ALDH9A1, ALDH2; Mus musculus Aldh1a1, Aldh1a7, Aldh1b1, Aldh3a2, Aldh3b2, Aldh3b3, Aldh7a1, Aldh9a1, Aldh2; Saccharomyces cerevisiae S288C ALD2, ALD3, HFD1; Arabidopsis thaliana ALDH22A1, ALDH2B4, ALDH2B7, ALDH2C4, ALDH3F1, ALDH3H1, ALDH3I1, ALDH7B4; Bacillus subtilis subsp. subtilis str. 168 ywdH, aldX, dhaS, aldY]; aldehyde dehydrogenase [NAD(P)+] (EC 1.2.1.5) [Homo sapiens ALDH3A1, ALDH3B1; Mus musculus Aldh3a1, Aldh3b1; Saccharomyces cerevisiae S288C ALD4]
   note: see R04892 (NADPH); natural substrates
   ids: KEGG R04891; MetaCyc RXN-10917; BRENDA BS231531
9. L-Adrenaline + H2O + Oxygen <=> 3,4-Dihydroxymandelaldehyde + Methylamine + Hydrogen peroxide
   enzyme: monoamine oxidase (EC 1.4.3.4) [Homo sapiens MAOA, MAOB; Mus musculus Maoa, Maob]
   note: natural substrates
   ids: KEGG R02919; MetaCyc RXN-10908
10. L-Normetanephrine + H2O + Oxygen <=> 3-Methoxy-4-hydroxyphenylglycolaldehyde + Ammonia + Hydrogen peroxide
   enzyme: monoamine oxidase (EC 1.4.3.4) [Homo sapiens MAOA, MAOB; Mus musculus Maoa, Maob]
   note: natural substrates
   ids: KEGG R04893; MetaCyc RXN-10910
11. L-Metanephrine + H2O + Oxygen <=> 3-Methoxy-4-hydroxyphenylglycolaldehyde + Hydrogen peroxide + Methylamine
   enzyme: monoamine oxidase (EC 1.4.3.4) [Homo sapiens MAOA, MAOB; Mus musculus Maoa, Maob]
   note: natural substrates
   ids: KEGG R04894; MetaCyc RXN-10913
12. (R)-3,4-dihydroxyphenylglycol + NAD+ = 3,4-dihydroxyphenylglycolaldehyde + NADH + H+
   enzyme: alcohol dehydrogenase (EC 1.1.1.1) [Homo sapiens ADH1A, ADH1B, ADH1C, ADH6, ADH7, ADH5; Mus musculus Adh1, Adh7, Adh5; Saccharomyces cerevisiae S288C ADH1, ADH2, ADH3, ADH4, ADH5, SFA1; Escherichia coli K-12 yiaY, adhE, adhP, eutG, frmA; Arabidopsis thaliana ADH1, At1g22430, At1g22440, At1g32780, At1g64710, At4g22110, At5g24760, At5g42250, ADH2]
   note: natural substrates
   ids: MetaCyc RXN-10911
13. 3-methoxy-4-hydroxyphenylglycol + NAD+ = 3-methoxy-4-hydroxyphenylglycolaldehyde + NADH + H+
   enzyme: alcohol dehydrogenase (EC 1.1.1.1) [Homo sapiens ADH1A, ADH1B, ADH1C, ADH6, ADH7, ADH5; Mus musculus Adh1, Adh7, Adh5; Saccharomyces cerevisiae S288C ADH1, ADH2, ADH3, ADH4, ADH5, SFA1; Escherichia coli K-12 yiaY, adhE, adhP, eutG, frmA; Arabidopsis thaliana ADH1, At1g22430, At1g22440, At1g32780, At1g64710, At4g22110, At5g24760, At5g42250, ADH2]
   note: natural substrates
   ids: MetaCyc RXN-10915
Gene names in square brackets are Swiss-Prot proteins with that EC number.